Reaction: Dihydrokalafungin <-> Actinorhodine (SABIO-RK)
Pathways: Biosynthesis of type II polyketide products
KEGG Reaction: R06697